Reaction: (2E)-geranyl diphosphate (MNXM100) + diphosphate (MNXM11) = 1,1-dimethyl-4-phenylpiperazinium iodide (MNXM13816) + isopentenyl diphosphate (MNXM83)
Not balanced or not checked.

The same reaction in each source database:
- ModelSEED: Isopentenyldiphosphate + DMPP = PPi + Geranyldiphosphate

Names: dimethylallyltranstransferase; DMATT

Source identifiers: ModelSEED rxn13826
MetaNetX MNXR137747
